ZXDA (zinc finger X-linked duplicated A)
Homo sapiens, OmniPath curated transcription factor targets

Targets, with the resources that list them (1):
- CDKN2A (cyclin dependent kinase inhibitor 2A): CollecTRI, DoRothEA, HTRI, HTRIdb; PMID 19340300
